Pathway figure: Role of EpCAM in cell signaling
Paper: Functions of EpCAM in physiological processes and diseases (Review). Li Huang, et al. Int J Mol Med. 2018 Oct;42(4):1771-1785. PMC6108866, F4
Candidate Homo sapiens genes, from OCR of the figure and alias matching: EPCAM, LRP6, PC, FHL2, ERAS, CTNNB1, APC, LEF1, DKK2
Candidate Mus musculus genes, from OCR of the figure and alias matching: Epcam, Lrp6, pc, pk, Fhl2, Eras, Ctnnb1, Apc, Lef1, Eam, Dkk2

Caption: Overview of the role of EpCAM in cell signaling. From the available data, EpCAM has emerged as a crucial signaling molecule, controlling four independent pathways. i) The nPKC-dependent pathway: The EpCAM cytoplasmic tail inhibits the nPKC activity and ERK pathway to protect cadherin-mediated adhesion. ii) Wnt signal pathway: EpCAM extracellular domain directly binds to Kremen1 and disrupts the Kremen1-Dkk2 interaction, which prevents Kremen1-Dkk2-mediated removal of Lrp6 from the cell surface. EpCAM derepresses Lrp6 and cooperates with Wnt ligand to activate the Wnt signaling through stabilizing membrane Lrp6 and allowing Lrp6 to cluster into active signalosomes. iii) ERas/AKT pathway: EpCAM fosters the activating phosphory-lation of AKT at serine473 by interacting with hyperactive Ras GTPase ERas, which induces the activation of AKT. iv) In tumor cells or ES cells, EpICD forms a transcription activator complex with FHL2, β-Catenin and LEF-1 to increase transcription of EpCAM target genes, such as c-Myc and Cyclins A/E. Dkk2, Dickkopf2; Lrp6, Lipoprotein-receptor-related protein 6; EpCAM, epithelial cell adhesion molecule; PKC, protein kinase C; ERK, extracellular signal regulated kinase; ERas, embryonic Ras; AKT, RAC-α serine/threonine-protein kinase; EpICD, intracellular domain of EpCAM; FHL, four and a half LIM domains; LEF-1, lymphoid enhancer binding factor 1.
